5'-acylphosphoadenosine acylhydrolase
KEGG reaction R00542

## Equation
5'-Acylphosphoadenosine + H2O <=> AMP + Carboxylate

## Compounds
  H2O (C00001, H2O)
  AMP (C00020, C10H14N5O7P)
  Carboxylate (C00060, CO2R)
  5'-Acylphosphoadenosine (C03361, C11H13N5O8PR)

## Substrate-product pairs
  Carboxylate / 5'-Acylphosphoadenosine (RC00043)
  AMP / 5'-Acylphosphoadenosine (RC00070)

## Enzymes
  5'-acylphosphoadenosine hydrolase (EC 3.6.1.20)

## Cross-references
  RHEA: 16840
